MNXR96623: CEPTE 18 1 20 4

Reaction: CMP + Pe hs 18 1 20 4 = CDP-ethanolamine + Dag hs 18 1 20 4
Not balanced or not checked.
Compounds:
- CMP (MNXM1103302; chebi:60377), C9H12N3O8P, charge -2, SMILES NC1=NC(=O)N([C@@H]2O[C@H](COP(=O)([O-])[O-])[C@@H](O)[C@H]2O)C=C1
- Pe hs 18 1 20 4 (MNXM148413; biggM:pe_hs_18_1_20_4)
- CDP-ethanolamine (MNXM1103456; chebi:57876), C11H19N4O11P2, charge -1, SMILES NC1=NC(=O)N([C@@H]2O[C@H](COP(=O)([O-])OP(=O)([O-])OCC[NH3+])[C@@H](O)[C@H]2O)C=C1
- Dag hs 18 1 20 4 (MNXM146138; biggM:dag_hs_18_1_20_4)

The same reaction in each source database:
- BiGG CEPTE_18_1_20_4 (CEPTE 18 1 20 4): CMP C9H12N3O8P + H+ + Pe hs 18 1 20 4[c] = CDPethanolamine C11H19N4O11P2 + Dag hs 18 1 20 4[c]
